A drug

## Properties
- Formula: C16H18F2N5O7S2. Na
- Exact mass: 517.0513
- Mol weight: 517.46

## Efficacy
- Antibacterial, Cell wall biosynthesis inhibitor

## Targets
- penicillin binding protein

## Pathways of the targets
- Peptidoglycan biosynthesis (ko00550)

## Interactions
- Drug interaction

## Class
- Antibacterial
- DG01710  beta-Lactam antibiotic
- DG01714  Cephalosporin skeleton group
- DG01459  Oxacephem
- DG01775  Second-generation cephalosporin

This drug is Flomoxef sodium (JP18).
KEGG drug D01473
Also called: S 6315; Flumarin (TN)

## Classification
- Anatomical Therapeutic Chemical (ATC) classification > J ANTIINFECTIVES FOR SYSTEMIC USE > J01 ANTIBACTERIALS FOR SYSTEMIC USE > J01D OTHER BETA-LACTAM ANTIBACTERIALS > J01DC Second-generation cephalosporins > J01DC14 Flomoxef
- Therapeutic category of drugs in Japan > 6  Agents against pathologic organisms and parasites > 61  Antibiotics > 613  Acting mainly on gram-positive and gram-negative bacteria > 6133  Oxacephem antibioitics
- Drug groups > Antibacterial > DG01710  beta-Lactam antibiotic > DG01714  Cephalosporin skeleton group > DG01459  Oxacephem > DG00569  Flomoxef
- Drug groups > Antibacterial > DG01775  Second-generation cephalosporin > DG00569  Flomoxef
- Drug classes > Antibacterial > DG01459  Oxacephem
- Antimicrobials > Antibacterials > Cell wall biosynthesis inhibitor, beta-lactam > Second-generation cephalosporin
- Drugs listed in the Japanese Pharmacopoeia > Chemicals

## Comment
- Therapeutic category: 6133
- ATC code: J01DC14
- Chemical structure group: DG00569
- Product (DG00569): D01473<JP>

## Cross-references
- CAS: 92823-03-5
- PubChem: 7848536
- ChEBI: 31613
- LigandBox: D01473
- NIKKAJI: J23.730B
